Pathway figure: Heme oxygenase pathway and its cytoprotective byproducts, Illustration by TNW, created using Microsoft Word
Paper: Heme oxygenase-1 and malaria pathogenesis. Theophilus Wakai, et al. Front Immunol. 2026 Feb 27;17(NA). PMC12982344, F1

Caption: Schematic representation of the heme oxygenase pathway and its cytoprotective byproducts, Illustration by TNW, created using Microsoft Word. HO-1, heme oxygenase-1; HO-2, heme oxygenase-2; NADPH, nicotinamide adenine dinucleotide phosphate; CO, carbon monoxide; Fe²+, ferrous iron
